# CDP-diacylglycerol--serine O-phosphatidyltransferase (pssA); also called Phosphatidylserine synthase

Organism: Pseudomonas aeruginosa PAO1
Location: Cytoplasm. Cell inner membrane; Peripheral membrane protein; Cytoplasmic side
General function: Involved in phosphotransferase activity, for other substituted phosphate groups
Specific function: CDP-diacylglycerol + L-serine = CMP + (3-sn- phosphatidyl)-L-serine

## Reactions
CDP-DG(16:0/16:0) + L-Serine => Hydrogen ion + Cytidine monophosphate + PS(16:0/16:0)
CDP-DG(16:0/18:1(11Z)) + L-Serine => Hydrogen ion + Cytidine monophosphate + PS(16:0/18:1(11Z))
CDP-DG(18:1(11Z)/16:0) + L-Serine => Cytidine monophosphate + Hydrogen ion + PS(18:1(11Z)/16:0)
CDP-DG(18:1(11Z)/18:1(11Z)) + L-Serine => Cytidine monophosphate + Hydrogen ion + PS(18:1(11Z)/18:1(11Z))
L-Serine + CDP-DG(18:1(11Z)/22:6(4Z,7Z,10Z,13Z,16Z,19Z)) => Hydrogen ion + Cytidine monophosphate + PS(22:6(4Z,7Z,10Z,13Z,16Z,19Z)/18:2(9Z,12Z))
CDP-DG(18:1(9Z)/18:0) + L-Serine => Hydrogen ion + Cytidine monophosphate + PS(18:1(9Z)/18:0)
CDP-DG(16:0/18:0) + L-Serine => PS(16:0/18:0) + Cytidine monophosphate + Hydrogen ion
CDP-DG(18:0/16:0) + L-Serine => PS(18:0/16:0) + Cytidine monophosphate + Hydrogen ion
CDP-DG(18:0/18:0) + L-Serine => PS(18:0/18:0) + Cytidine monophosphate + Hydrogen ion
CDP-DG(18:0/18:1(9Z)) + L-Serine => PS(18:0/18:1(9Z)) + Cytidine monophosphate + Hydrogen ion
CDP-DG(18:1(9Z)/16:0) + L-Serine => PS(18:1(9Z)/16:0) + Cytidine monophosphate + Hydrogen ion
CDP-diacylglycerol + L-Serine => Cytidine monophosphate + (3-sn-phosphatidyl)-L-serine